MNXR201528: reaction in the MetaNetX namespace

Reaction: PMF [side 1] + L-mannopyranose [side 1] = PMF [side 2] + L-mannopyranose [side 2]
Mass and charge balanced. Transport between compartments.

The same reaction in each source database:
- Rhea 70991: L-mannopyranose(in) + H(+)(in) = L-mannopyranose(out) + H(+)(out)
